Structural changes in lamin A/C leads to Altered Signaling Pathways
Key event relationship 3399, AOP-Wiki
Upstream event: Structural changes in lamin A/C
Downstream event: Altered Signaling Pathways

Part of:
- Increased LMNA gene mutation leading to heart failure (AOP 550)